Ligand: S26284
Type: synthetic organic

Targets:
- MT1 receptor [MTNR1A] (agonist, partial agonist; pKi 8.5-9.2; human; PMID 12764576)
- MT2 receptor [MTNR1B] (agonist, partial agonist; pKi 6.8-7.2; human; PMID 12764576)